Relations of Homo sapiens SNORA79 in Comparative Toxicogenomics Database, through Pathway Commons

SNORA79 is affected by 4,4'-sulfonyldiphenol [PMID 25912373]; Lactic Acid [PMID 30851411]; bisphenol A [PMID 31715268]; gold molecular entity [PMID 34973136]; valproic acid [PMID 29154799]; versicolorin A [PMID 32106047].